Organism: Mannheimia succiniciproducens (strain KCTC 0769BP / MBEL55E)

Member: tRNA (guanine-N(7)-)-methyltransferase, gene trmB (MS0318), UniProt Q65VT5, EC 2.1.1.33
  guanosine(46) in tRNA + S-adenosyl-L-methionine = N(7)-methylguanosine(46) in tRNA + S-adenosyl-L-homocysteine [RHEA:42708]
  Function: Catalyzes the formation of N(7)-methylguanine at position 46 (m7G46) in tRNA.
  Evidence for the pathway: by sequence model

Pathway: N(7)-methylguanine-tRNA biosynthesis (trna modification) in Mannheimia succiniciproducens (strain KCTC 0769BP / MBEL55E).
